4 Not a DNA binding protein
Organism: Homo sapiens
Source: Lambert2018, binding mode

Members (951):
2, AATF, ABL1, ABRA, ACOD1, ACTR3B, ACTR3C, ADAM8, ADAMTS17, ADAMTS19, ADGRA1, ADGRG3, AFAP1, AFF1, AFF3, AFF4, AGT, AKT1, ALK, AMH, ANAPC2, ANKRD30A, ANXA3, ANXA4, APBB3, APC2, APOA4, APOBEC3A, APOBEC3B, APOBEC3G, APTX, ARHGEF2, ARHGEF5, ARRB1, ARRB2, ASCC1, ATF7IP, ATM, ATXN7, BACC1, BAG1, BANP, BCL10, BCL3, BCOR, BDP1, BEND4, BEX1, BIN1, BLZF1
BMI1, BMP2, BMP4, BMP7, BMPR1A, BOD1L1, BOLA1, BOLA2, BOLA3, BPNT1, BRD4, BRD7, BRD8, BRD9, BRF1, BRMS1, BRPF1, BTBD8, BTG2, BTK, BTRC, BUD31, C3orf33, CACTIN, CAMK1D, CAMK2A, CAPN15, CAPN3, CARD11, CARD14, CARHSP1, CASP8AP2, CAT, CBFA2T2, CBFA2T3, CBFB, CBL, CBLL1, CC2D1B, CCDC3, CCDC71, CCDC83, CCNT1, CCNT2, CD36, CD40, CD40LG, CDC6, CDK5RAP3, CDK7
CDK8, CDK9, CDKN1A, CDKN2A, CELF3, CERS2, CERS3, CERS4, CERS5, CERS6, CFLAR, CHD2, CHUK, CHURC1, CIB1, CIITA, CIR1, CITED1, CITED2, CITED4, CIZ1, CLU, CMKLR1, CNBP, CNOT3, CNOT4, CNOT7, CNOT8, COMMD1, COMMD6, COMMD7, COPS2, COPS3, COPS4, CPSF4, CPSF4L, CRAMP1, CREBBP, CREBRF, CREG1, CRTC1, CRTC2, CRTC3, CSDC2, CSDE1, CTBP1, CTBP2, CTH, CTNNB1, CTNNBIP1
CUL1, CUL2, CUL3, CUL4A, CUL4B, CUL5, CYLD, CYP1B1, CYTL1, DAB2IP, DAP, DAXX, DCP1A, DDB1, DDN, DDR2, DDRGK1, DDX3X, DDX5, DEPDC1, DEPDC1B, DEPDC4, DEPDC5, DEPDC7, DEPTOR, DHX34, DHX36, DHX57, DISP3, DMC1, DMRTC1, DNA2, DNAAF9, DNAJA3, DNAJC1, DNAJC2, DNAJC21, DNMT3L, DNTT, DPF2, DSP, DTX1, DUS3L, DUSP12, DVL1, DVL2, DVL3, DZIP1L, EAF2, EDA
EDA2R, EDF1, EDN1, EED, EGLN1, EID1, EID2, EIF2AK2, EIF2AK4, EIF3C, EIF3CL, EIF3K, ENO1, EP300, EPHA5, EPM2AIP1, ERBIN, ERC1, ERCC4, EWSR1, EXOC2, EZH1, EZH2, FAM171B, FAM200C, FANCA, FANCD2, FANK1, FARSA, FARSB, FBN1, FBXO41, FER, FGD1, FHL2, FLNA, FMNL2, FOXD4L4, FUBP1, FUBP3, FUS, FZD1, FZD2, FZD4, FZD6, GABPB1, GABPB2, GADD45A, GAS6, GAS7
GATAD1, GCFC2, GLA, GOLGB1, GON4L, GPATCH8, GPER1, GPR155, GREM1, GRM6, GTF2A1L, GTF2F1, GTF2H1, GTF2H2, GTF2H2C, GTF2H3, GTF3C2, GULP1, HAVCR2, HCFC1, HCK, HDAC1, HDAC10, HDAC2, HDAC3, HDAC4, HDAC5, HDAC6, HDAC7, HDAC8, HDAC9, HELZ, HELZ2, HIPK2, HIRA, HLA-DQB1, HLA-DQB2, HLA-DRB1, HLA-DRB3, HLA-DRB5, HLTF, HMOX1, HNRNPA1, HNRNPA3, HNRNPAB, HNRNPCL2, HNRNPD, HNRNPDL, HNRNPK, HNRNPL
HNRNPU, HOOK2, HOPX, HR, HSBP1, HSPA1A, HSPA1B, ICAM1, ID1, ID2, ID3, ID4, IFNB1, IGHM, IKBKB, IKBKG, IL10, IL1B, IL1RAP, IL4, IL5, IL6, INF2, ING4, INS, IQCN, IQGAP1, IRAK1, IRAK2, IRAK3, IRF2BP1, ITCH, ITGB2, ITGB3BP, IZUMO2, JAK2, JMY, JUP, KAT2A, KAT2B, KAT5, KAT6A, KAT6B, KAT8, KDM3A, KEAP1, KIAA1549, KIAA1958, KIF15, KIT
KNTC1, KRAS, KRBOX1, KRBOX5, KRT13, KRTAP5-1, KRTAP5-9, KRTAP9-9, LARP1, LARP1B, LARP4, LARP4B, LARP6, LARP7, LGALS9, LGR4, LMO2, LMO4, LPP, LRP5, LRP6, LRP8, LRRFIP1, LRRFIP2, LSR, LTN1, LYAR, LZTFL1, LZTR1, LZTS1, MACC1, MACF1, MAEL, MALT1, MAML1, MAML3, MAP2K5, MAP3K10, MAP3K13, MAP3K7, MAPK1, MAPK10, MAPK11, MAPK14, MAPK3, MAPK8, MAPK9, MATR3, MAVS, MBNL1
MBNL3, MBTPS2, MDFI, MDM2, MDM4, MED1, MED12, MED13, MED13L, MED14, MED15, MED16, MED17, MED21, MED23, MED24, MED6, MEIOSIN, MEN1, MET, MID2, MIDEAS, MIER1, MIER2, MIER3, MINK1, MIS18BP1, MKRN1, MKRN2, MKRN3, MLLT1, MLLT10, MLLT11, MLLT3, MLLT6, MN1, MNAT1, MORC3, MRPL28, MRRF, MRTFA, MRTFB, MSRB2, MST1R, MTCL3, MTDH, MTPN, MYBBP1A, MYCBP, MYD88
MYEF2, MYOCD, NAB2, NABP2, NCOA4, NCOA5, NCOA6, NCOA7, NCOR1, NCOR2, NDC80, NDN, NDP, NEB, NFAM1, NFKBIA, NFKBIB, NFKBID, NFKBIL1, NFKBIZ, NFRKB, NLRC3, NLRC4, NLRC5, NLRP12, NLRP2B, NLRP3, NOC3L, NOC4L, NOCT, NOD1, NOD2, NODAL, NONO, NOP2, NOTCH1, NOTCH2, NOTCH3, NR0B2, NRBF2, NRG1, NRIP1, NRIP3, NRK, NSD1, NTRK1, NUCKS1, NUFIP1, NUP42, NUP98
OBI1, OPRD1, OTOP3, OTULIN, PABPN1, PARK7, PARP10, PARP12, PAWR, PAXBP1, PAXIP1, PCBD1, PCBP1, PCBP2, PCBP3, PCSK6, PDCD7, PDS5B, PELI1, PER1, PER2, PER3, PEX14, PFDN1, PGBD1, PGS1, PHB1, PHB2, PHF5A, PHTF1, PHTF2, PIAS1, PIAS2, PIAS3, PIAS4, PIDD1, PIKFYVE, PIM1, PINK1, PKHD1, PKHD1L1, PLA2G10, PLA2G1B, PLEK, PLEK2, PLEKHA4, PLPP3, PLXNA1, PLXNA2, PLXNA3
PLXNA4, PLXNB1, PLXNB2, PLXNB3, PLXNC1, PLXND1, PML, POLR2J, POLR2K, POLR2L, POT1, PPARGC1A, PPARGC1B, PPP1R10, PPP1R13L, PPP1R21, PPP2R3B, PPP2R5B, PPP3CA, PPRC1, PQBP1, PRAM1, PRAP1, PRB3, PRDM11, PRDM7, PRDX3, PREX1, PREX2, PRH2, PRIM2, PRKCB, PRKCH, PRKCI, PRKCQ, PRKCZ, PRKD1, PRKD2, PRKN, PRMT2, PRNP, PRR3, PSMA6, PSMC5, PSMD10, PSMD11, PSMD12, PTCH1, PTEN, PTGIS
PTH, PTTG1, PYCARD, PYDC1, PYDC2, QRICH1, RAB11FIP4, RAB7B, RAD21, RAI1, RAPGEF3, RAPGEF4, RAPGEF5, RB1, RBBP7, RBL1, RBL2, RBM10, RBM20, RBM22, RBM26, RBM27, RBM5, RBM6, RC3H1, RC3H2, RCAN1, RCOR1, RCOR2, RCOR3, RELL2, RELN, RFXANK, RFXAP, RGCC, RGS11, RGS6, RGS7, RGS9, RHEBL1, RIGI, RING1, RIOK2, RIPK1, RIPK2, RIPK3, RIPK4, RLIM, RNASE2, RNASEH1
RNF113A, RNF113B, RNF114, RNF125, RNF138, RNF14, RNF166, RNF25, RNF31, RNF4, RNF41, RPA2, RPA4, RPL36A, RPL7A, RPS27A, RPS6KA4, RPS6KA5, RRN3, RUNX1T1, RWDD3, RYBP, S100A12, S100A8, S100A9, SANBR, SART1, SAV1, SCAND1, SCAND2P, SCAPER, SCML1, SCML2, SCOC, SEMA4A, SERTAD1, SERTAD2, SETD6, SF3A2, SF3A3, SFPQ, SFRP4, SFRP5, SFTPB, SGK1, SGK3, SHH, SHPRH, SIGIRR, SIK1
SIN3A, SIN3B, SIRT1, SIRT2, SIRT3, SIRT6, SIVA1, SIX6OS1, SKIDA1, SLC22A4, SLC26A10P, SLC26A3, SLC30A9, SLC39A10, SLC4A10, SMAD2, SMAD6, SMAD7, SMARCA2, SMARCA4, SMARCC1, SMARCC2, SMO, SMYD1, SNRPC, SNURF, SNW1, SORBS2, SPHK1, SSB, SSBP2, SSBP3, SSBP4, SSH1, SSH2, SSH3, SSX1, STAG1, STK16, STK3, STK36, STRN, STRN3, SUB1, SUFU, SUMO1, SUPT16H, SUPT4H1, SUPT6H, SUV39H1
SUV39H2, SYK, TAB1, TAB2, TAB3, TADA2A, TADA2B, TADA3, TAF10, TAF11, TAF3, TAF5, TAF5L, TAF6, TAF6L, TAF7, TAF7L, TAF8, TAF9B, TARDBP, TAX1BP1, TBL1Y, TCEA2, TCEAL1, TCEAL7, TCEAL8, TCF19, TCF25, TDP1, TDP2, TERF2IP, TESMIN, TGFB1, TGFB1I1, TGS1, THRAP3, TIA1, TICAM1, TIPARP, TIRAP, TLE1, TLE2, TLE3, TLE4, TLE5, TLE6, TLR2, TLR3, TLR4, TMEM235
TNF, TNFAIP3, TNFRSF11A, TNFRSF4, TNFSF11, TNFSF18, TNFSF4, TOE1, TP53BP1, TRADD, TRAF1, TRAF2, TRAF3, TRAF4, TRAF5, TRAF6, TRAK2, TRAPPC9, TRIB1, TRIB3, TRIM13, TRIM14, TRIM15, TRIM21, TRIM22, TRIM23, TRIM24, TRIM25, TRIM26, TRIM28, TRIM29, TRIM3, TRIM31, TRIM32, TRIM33, TRIM34, TRIM37, TRIM38, TRIM40, TRIM5, TRIM52, TRIM62, TRIM8, TRIP11, TRIT1, TRMT1, TRMT1L, TRRAP, TSC2, TSC22D2
TSC22D3, TSC22D4, TSSK4, TUT1, TUT4, TUT7, TXK, U2AF1, U2AF1L4, UBA52, UBB, UBC, UBE2K, UBE2N, UBE2V1, UBN1, UBR4, UBTFL6, UFL1, UNK, UNKL, USP39, USP7, UTF1, VAV1, VEGFA, VGLL1, VGLL2, VGLL3, VHLL, VPS72, WFS1, WNT1, WNT10B, WNT2, WNT3A, WNT5A, WNT8B, WWOX, WWP2, WWTR1, XCL1, YEATS2, YEATS4, YOD1, ZBED10P, ZC3H10, ZC3H11A, ZC3H12A, ZC3H13
ZC3H14, ZC3H15, ZC3H18, ZC3H3, ZC3H4, ZC3H6, ZC3H7A, ZC3H7B, ZC3HAV1, ZDHHC11, ZDHHC19, ZFAND5, ZFP36, ZFP36L1, ZFP36L2, ZFPL1, ZFR, ZFR2, ZFYVE26, ZMAT2, ZMAT3, ZMAT5, ZMYM1, ZMYM2, ZMYM3, ZMYM4, ZMYM5, ZMYM6, ZMYND10, ZNF106, ZNF137P, ZNF185, ZNF330, ZNF355P, ZNF542P, ZNF593, ZNF622, ZNF730, ZNF732, ZNF735, ZNF736, ZNF737, ZNF738, ZNF839, ZNF862, ZNF98, ZNFX1, ZRANB2, ZRSR2, ZRSR2P1
ZSCAN5DP